(Glc)5
KEGG glycan G08065

Properties:
* Mass: 828.7
* Composition: (Glc)5

Cross-references:
* CCSD
* GlyTouCan: G21033KY
* JCGGDB: JCGG-STR013691
